Organism: Clavibacter sepedonicus (Clavibacter michiganensis subsp. sepedonicus)

Sub-pathway: protein N(6)-(lipoyl)lysine from octanoyl-[acyl-carrier-protein]
Step 1 of 2: Octanoyltransferase, gene lipB (CMS1882), UniProt B0RE23, EC 2.3.1.181
  octanoyl-[ACP] + L-lysyl-[protein] = N(6)-octanoyl-L-lysyl-[protein] + holo-[ACP] + H(+) [RHEA:17665]
  Location: Cytoplasm
  Evidence for the pathway: by sequence model
Step 2 of 2: Lipoyl synthase, gene lipA (CMS1883), UniProt B0RE24, EC 2.8.1.8
  [[Fe-S] cluster scaffold protein carrying a second [4Fe-4S](2+) cluster] + N(6)-octanoyl-L-lysyl-[protein] + 2 oxidized [2Fe-2S]-[ferredoxin] + 2 S-adenosyl-L-methionine + 4 H(+) = [[Fe-S] cluster scaffold protein] + N(6)-[(R)-dihydrolipoyl]-L-lysyl-[protein] + 4 Fe(3+) + 2 hydrogen sulfide + 2 5'-deoxyadenosine + 2 L-methionine + 2 reduced [2Fe-2S]-[ferredoxin] [RHEA:16585]
  Cofactors: [4Fe-4S] cluster
  Location: Cytoplasm
  Function: Catalyzes the radical-mediated insertion of two sulfur atoms into the C-6 and C-8 positions of the octanoyl moiety bound to the lipoyl domains of lipoate-dependent enzymes, thereby converting the octanoylated domains into lipoylated derivatives.
  Evidence for the pathway: by sequence model

Pathway: protein lipoylation via endogenous pathway (protein modification) in Clavibacter sepedonicus (Clavibacter michiganensis subsp. sepedonicus).
